Organism: Sulfurovum sp. (strain NBC37-1)

Sub-pathway: L-arginine from L-ornithine and carbamoyl phosphate
Step 1 of 3: Ornithine carbamoyltransferase, gene argF (SUN_2090), UniProt A6QC22, EC 2.1.3.3
  carbamoyl phosphate + L-ornithine = L-citrulline + phosphate + H(+) [RHEA:19513]
  Location: Cytoplasm
  Evidence for the pathway: by sequence model
Step 2 of 3: Argininosuccinate synthase, gene argG (SUN_1685), UniProt A6QAX6, EC 6.3.4.5
  L-citrulline + L-aspartate + ATP = 2-(N(omega)-L-arginino)succinate + AMP + diphosphate + H(+) [RHEA:10932]
  Location: Cytoplasm
  Evidence for the pathway: by sequence model
Step 3 of 3: Argininosuccinate lyase, gene argH (SUN_0544), UniProt A6Q7P5, EC 4.3.2.1
  2-(N(omega)-L-arginino)succinate = fumarate + L-arginine [RHEA:24020]
  Location: Cytoplasm
  Evidence for the pathway: by sequence model

Sub-pathway: N(2)-acetyl-L-ornithine from L-glutamate
Step 2 of 4: Acetylglutamate kinase, gene argB (SUN_1628), UniProt A6QAR9, EC 2.7.2.8
  N-acetyl-L-glutamate + ATP = N-acetyl-L-glutamyl 5-phosphate + ADP [RHEA:14629]
  Location: Cytoplasm
  Evidence for the pathway: by sequence model
Step 3 of 4: N-acetyl-gamma-glutamyl-phosphate reductase, gene argC (SUN_1304), UniProt A6Q9U8, EC 1.2.1.38
  N-acetyl-L-glutamate 5-semialdehyde + phosphate + NADP(+) = N-acetyl-L-glutamyl 5-phosphate + NADPH + H(+) [RHEA:21588]
  Location: Cytoplasm
  Evidence for the pathway: by sequence model

Pathway: L-arginine biosynthesis (amino-acid biosynthesis) in Sulfurovum sp. (strain NBC37-1).
